Automatic matches of the figure's words to Homo sapiens gene names (unchecked): CYP17A1, HSD3B2, HSD3B1, CYP21A2, CYP19A1, CYP11A1, CYP11B1, CYP11B2

Caption: Biosynthesis pathways of steroid hormones. All steroids are derived from cholesterol, which is first converted into pregnenolone and progestogens. Progesterone is the major steroid of the progestogen pathway. This hormone can be converted to androstenedione, then to testosterone. Testosterone is the main steroid in the androgen pathway. This steroid is a precursor to the estrogenic pathway, in which estradiol is the main steroid. The corticoid pathway is derived from the progestogen pathway, with mineralocorticoids (corticosterone) and glucocorticoids (cortisol). CYP, Cytochrome P450 Family; HSD, Hydroxysteroid dehydrogenase; SRD5A, 3-oxo-5α-steroid 4-dehydrogenase.
Paper: Bisphenol S Alters the Steroidome in the Preovulatory Follicle, Oviduct Fluid and Plasma in Ewes With Contrasted Metabolic Status. Ophélie Téteau, et al. Front Endocrinol (Lausanne). 2022;13:892213. PMC9172638, F1
Pathway figure: Bisphenol S Alters the Steroidome in the Preovulatory Follicle, Oviduct Fluid and Plasma in Ewes With Contrasted Metabolic Status
